A KEGG ortholog group

Functional classification:
  KEGG Orthology (KO) > Not Included in Pathway or Brite > Unclassified: metabolism > Enzymes with EC numbers
  Enzymes > 4. Lyases > 4.1  Carbon-carbon lyases > 4.1.1  Carboxy-lyases > 4.1.1.76  this ortholog

This ortholog is arylmalonate decarboxylase.
KEGG ortholog K06033
EC: 4.1.1.76

References:
  Miyamoto K and Ohta H. Cloning and heterologous expression of a novel arylmalonate decarboxylase gene from Alcaligenes bronchisepticus KU 1201. Appl Microbiol Biotechnol 38:234-8 (1992) PMID:1369144
